MIBiG BGC0000044: dawenol

Organism: Stigmatella aurantiaca DW4/3-1 (NCBI taxon 378806)
Biosynthetic class: PKS
Locus: CP002271.1, positions 1916099-1937355. Evidence linking the locus to the compound: Heterologous expression
Annotation: completeness complete, quality questionable.

Compounds
- dawenol: C28H42O3, 426.3134 Da; SMILES C\C=C/C(/C)=C/C=C/C(/C)=C/C=C/C(/C)=C/C(C)\C=C(/C)C(O)C(C)C(C)OC(C)=O; database ids npatlas:NPA016469

Genes, in cluster order
- STAUR_1572 (ADO69376.1): conserved uncharacterized protein. role: tailoring
- STAUR_1573 (ADO69377.1): Malonyl CoA-acyl carrier protein transacylase. role: activation / processing; domain order PKS_AT; EC 2.3.1.39
- STAUR_1574 (ADO69378.1): beta-ketoacyl synthase-like protein, Acyl transferase subunit. role: scaffold biosynthesis (shown by knock-out); domain order PKS_KS(Enediyne-KS) - PKS_KS(Hybrid-KS) - PKS_AT
- STAUR_1575 (ADO69379.1): Beta-ketoacyl synthase. role: scaffold biosynthesis; domain order PKS_KR
- STAUR_1576 (ADO69380.1): Peptidase C45, DszB protein. role: scaffold biosynthesis; domain order PKS_DH
- STAUR_1577 (ADO69381.1): Beta-ketoacyl synthase. role: scaffold biosynthesis; domain order PKS_KS(Trans-AT-KS) - PKS_KS(Hybrid-KS)
- STAUR_1578 (ADO69382.1): Beta-ketoacyl synthase. role: scaffold biosynthesis; domain order PKS_KS(Hybrid-KS) - PKS_KS(Hybrid-KS) - PKS_DH
- STAUR_1579 (ADO69383.1): Ppant transferase. role: activation / processing; domain order ACPS
- STAUR_1580 (ADO69384.1): uncharacterized protein. role: scaffold biosynthesis; domain order PKS_DH

References: PMID 25102237